Flutolanil: biotransformation pathway (enviPath, EAWAG-SOIL)

Flutolanil was found to be stable in soil and the disappearance was mainly caused by conversion into binding compounds. Because only minor amounts of degradation products were detected in soil metabolism studies it is difficult to propose the degradation pathway of flutolanil in soil. Following reactions are, however, proposed to be involved in the breakdown of flutolanil in soils: - hydrolysis of ether bond to phenol at 3’-position (M-4 production from flutolanil, M-5 from M-2), - hydroxylation to form phenol at 4’-position (M-2 from flutolanil, M-5 from M-4, M-7 from M-6), - methylation of phenol at 3’-position (M-6 from M-4, M-7 from M-5), - oxidation of terminal methyl moiety of isopropyl part (M-3 and M-11 from flutolanil).